Pathway: oxidative phosphorylation
Organism: Rhodobacter capsulatus (strain ATCC BAA-309 / NBRC 16581 / SB1003)

Class: Energy metabolism

Member: Cbb3-type cytochrome c oxidase subunit CcoP, gene ccoP (RCAP_rcc01160), UniProt D5ARP7
  Cofactors: heme c
  Location: Cell inner membrane; Single-pass membrane protein
  Function: C-type cytochrome. Part of the cbb3-type cytochrome c oxidase complex. CcoP subunit is required for transferring electrons from donor cytochrome c via its heme groups to CcoO subunit. From there, electrons are shuttled to the catalytic binuclear center of CcoN subunit where oxygen reduction takes place. The complex also functions as a proton pump.
  Evidence for the pathway: curator inference (PMID:17143652, PMID:18556791, PMID:20952576, PMID:8130227, PMID:9473054)
